A compound

[Properties]
Formula: C20H29NO5S
Exact mass: 395.1766
Mol weight: 395.513

The compound described above: Latrunculin B
KEGG compound C19904

[Cross-references]
CAS: 76343-94-7
PubChem: 135626370
PDB-CCD: LAB[PDBj]
